S-adenosyl-L-methionine biosynthesis in Hyphomonas neptunium (strain ATCC 15444)

Class: Amino-acid biosynthesis

Sub-pathway: S-adenosyl-L-methionine from L-methionine
Step 1 of 1: S-adenosylmethionine synthase, gene metK (HNE_0786), UniProt Q0C429, EC 2.5.1.6
  L-methionine + ATP + H2O = S-adenosyl-L-methionine + phosphate + diphosphate [RHEA:21080]
  Cofactors: Mg(2+), K(+)
  Location: Cytoplasm
  Function: Catalyzes the formation of S-adenosylmethionine (AdoMet) from methionine and ATP. The overall synthetic reaction is composed of two sequential steps, AdoMet formation and the subsequent tripolyphosphate hydrolysis which occurs prior to release of AdoMet from the enzyme.
  Evidence for the pathway: by sequence model
